Organism: Bos taurus
Type: enzyme
EC: 3.1.4.11
General function: Replication, recombination and repair
Specific function: The production of the second messenger molecules diacylglycerol (DAG) and inositol 1,4,5-trisphosphate (IP3) is mediated by activated phosphatidylinositol-specific phospholipase C enzymes. This form has a role in retina signal transduction.

## Associated metabolites
Inositol 1,4,5-trisphosphate

Protein: 1-phosphatidylinositol-4,5-bisphosphate phosphodiesterase beta-4 (gene PLCB4, UniProt Q07722, BMDBP00077)